A drug

## Properties
- Formula: C51H84N16O21
- Exact mass: 1256.5997
- Mol weight: 1257.31

## Efficacy
- Analgesic, Anti-inflammatory

Name of this drug: Cibinetide (USAN/INN)
KEGG drug D11218

## Comment
- Activation of repair and inhibition of inflammatory mechanisms

## Cross-references
- CAS: 1208243-50-8
- PubChem: 384585196
